ARK2N (chromosome 18 open reading frame 25)
Signalling relations curated in SPIKE. Organism: Homo sapiens.

- Upstream: ATM regulates (effect not stated) ARK2N by phosphorylation [Matsuoka 2007, PMID 17525332]
- Interacts with: UBE2I (IP) [PMID 16189514, 16713569]